CBS: innate immunity interactions
Curated in InnateDB. Organism: Homo sapiens.

CBS interacts with E2F1 (physical association; CBS dna). chromatin immunoprecipitation assay, epithelial cell, breast adenocarcinoma cell line, PMID 21310950
STAT5A interacts with CBS (physical association; CBS dna). chromatin immunoprecipitation array, CD4-positive, alpha-beta T cell, peripheral blood, PMID 24497979